# S1a-S2a:*-C1b:C1b-C1b
KEGG reaction class RC00069 (atom-type changes at the reaction centre, the different atoms and the matched atoms)

## Substrate-product pairs
S-Adenosyl-L-homocysteine / L-Homocysteine
L-Cysteine / L-Cystathionine
Mycothiol / S-(Hydroxymethyl)mycothiol
L-Homocysteine / S-Ribosyl-L-homocysteine
Glutathione / 2-(S-Glutathionyl)acetyl chloride
Coenzyme M / 2-Oxopropyl-CoM
Protein-cysteine / S-Farnesyl protein
L-Homocysteine / L-Cystathionine
L-Cysteine / Cystathionine
[Protein]-S8-aminomethyldihydrolipoyllysine / Dihydrolipoylprotein
Glutathione / S-(Hydroxymethyl)glutathione
Coenzyme M / (R)-2-Hydroxypropyl-CoM
L-Homocysteine / Cystathionine
Thioglycolate / S-Carboxymethyl-L-cysteine
Coenzyme M / (S)-2-Hydroxypropyl-CoM
Glutathione / S-(Formylmethyl)glutathione
L-Cysteine / Farnesylcysteine
L-Cysteine / Prenyl-L-cysteine

## Reactions
S-Adenosyl-L-homocysteine + H2O <=> Adenosine + L-Homocysteine (R00192)
O-Acetyl-L-homoserine + L-Cysteine <=> L-Cystathionine + Acetate (R03217)
Formaldehyde + Mycothiol <=> S-(Hydroxymethyl)mycothiol (R10302)
L-Cystathionine + H2O <=> L-Cysteine + Ammonia + 2-Oxobutanoate (R01001)
S-Ribosyl-L-homocysteine <=> (S)-4,5-Dihydroxypentane-2,3-dione + L-Homocysteine (R01291)
S-(Hydroxymethyl)mycothiol + NAD+ + H2O <=> Formate + Mycothiol + NADH + H+ (R10301)
1,1-Dichloroethylene epoxide + Glutathione <=> 2-(S-Glutathionyl)acetyl chloride + Hydrochloric acid (R07092)
Coenzyme M + Acetoacetate + NADP+ <=> 2-Oxopropyl-CoM + CO2 + NADPH + H+ (R05713)
trans,trans-Farnesyl diphosphate + Protein-cysteine <=> S-Farnesyl protein + Diphosphate (R09844)
O-Acetyl-L-serine + L-Homocysteine <=> L-Cystathionine + Acetate (R10305)
Cystathionine + Succinate <=> O-Succinyl-L-homoserine + L-Cysteine (R02508)
L-Cystathionine <=> L-Cysteine + 2-Aminobut-2-enoate (R08632)
L-Serine + L-Homocysteine <=> L-Cystathionine + H2O (R01290)
[Protein]-S8-aminomethyldihydrolipoyllysine + Tetrahydrofolate <=> Dihydrolipoylprotein + 5,10-Methylenetetrahydrofolate + Ammonia (R04125)
Glutathione + Formaldehyde <=> S-(Hydroxymethyl)glutathione (R06982)
(R)-2-Hydroxypropyl-CoM <=> (2R)-1,2-Epoxypropane + Coenzyme M (R05761)
L-Serine + L-Homocysteine <=> Cystathionine + H2O (R01289)
L-Cystathionine + H2O <=> L-Homocysteine + Ammonia + Pyruvate (R01286)
O-Succinyl-L-homoserine + L-Cysteine <=> L-Cystathionine + Succinate (R03260)
3-Chloro-L-alanine + Thioglycolate <=> S-Carboxymethyl-L-cysteine + Cl- (R04003)
(S)-2-Hydroxypropyl-CoM <=> (S)-1,2-Epoxypropane + Coenzyme M (R05762)
2-Bromoacetaldehyde + Glutathione <=> S-(Formylmethyl)glutathione + Hydrobromic acid (R07116)
Farnesylcysteine + Oxygen + H2O <=> 2-trans,6-trans-Farnesal + L-Cysteine + Hydrogen peroxide (R09562)
Prenyl-L-cysteine + Oxygen + H2O <=> Prenal + L-Cysteine + Hydrogen peroxide (R07360)

## Pathways
Glycine, serine and threonine metabolism (rn00260)
Cysteine and methionine metabolism (rn00270)
One carbon pool by folate (rn00670)
Lipoic acid metabolism (rn00785)
Metabolic pathways (rn01100)
Biosynthesis of secondary metabolites (rn01110)
Biosynthesis of amino acids (rn01230)

## Orthologs
S-(hydroxymethyl)mycothiol dehydrogenase [EC:1.1.1.306] (K00153)
glycine cleavage system T protein (aminomethyltransferase) [EC:2.1.2.10] (K00605)
glutathione S-transferase [EC:2.5.1.18] (K00799)
kynurenine---oxoglutarate transaminase / cysteine-S-conjugate beta-lyase / glutamine---phenylpyruvate transaminase [EC:2.6.1.7 4.4.1.13 2.6.1.64] (K00816)
adenosylhomocysteinase [EC:3.13.2.1] (K01251)
cystathionine beta-synthase [EC:4.2.1.22] (K01697)
cystathionine gamma-synthase [EC:2.5.1.48] (K01739)
cystathionine gamma-lyase [EC:4.4.1.1] (K01758)
cysteine-S-conjugate beta-lyase [EC:4.4.1.13] (K01760)
S-(hydroxymethyl)glutathione synthase [EC:4.4.1.22] (K03396)
prostaglandin-H2 D-isomerase / glutathione transferase [EC:5.3.99.2 2.5.1.18] (K04097)
prenylcysteine oxidase / farnesylcysteine lyase [EC:1.8.3.5 1.8.3.6] (K05906)
protein farnesyltransferase subunit beta [EC:2.5.1.58] (K05954)
protein farnesyltransferase/geranylgeranyltransferase type-1 subunit alpha [EC:2.5.1.58 2.5.1.59] (K05955)
S-ribosylhomocysteine lyase [EC:4.4.1.21] (K07173)
cysteine synthase / O-phosphoserine sulfhydrylase / cystathionine beta-synthase [EC:2.5.1.47 2.5.1.65 4.2.1.22] (K10150)
glutathione S-transferase kappa 1 [EC:2.5.1.18] (K13299)
cysteine-S-conjugate beta-lyase [EC:4.4.1.13] (K14155)
cystathionine beta-synthase (O-acetyl-L-serine) [EC:2.5.1.134] (K17216)
cystathionine gamma-lyase / homocysteine desulfhydrase [EC:4.4.1.1 4.4.1.2] (K17217)
glutathione S-transferase P [EC:2.5.1.18] (K23790)
